Organism: Homo sapiens

Regulation collected from pathway and interaction resources:
1. HRAS (GTPase HRas) activates [this gene product] [BioGRID, HINT, HPRD, InnateDB, KEGG, Lit-BM-17, SPIKE, Wang; PMID 8557659, 10334923, 10545207, 10922060, 34591642, 17145710]
2. BCR (Breakpoint cluster region protein) acts on [this gene product] [DOMINO, ELM, HINT, HPRD, LMPID, Lit-BM-17, PhosphoPoint, PhosphoSite, SPIKE, iPTMnet, phosphoELM; PMID 17491594, 17473018, 12808105]
3. ATM (Serine-protein kinase ATM) acts on [this gene product] [NetworKIN, SPIKE; PMID 17570479, 17525332]
4. EPHB3 (Ephrin type-B receptor 3) activates [this gene product] [DOMINO, HPRD, Lit-BM-17, PhosphoPoint, SPIKE, SignaLink3; PMID 9707552, 23331499]
5. RAP1A (Ras-related protein Rap-1A) activates [this gene product] [HINT, HPRD, InnateDB, KEGG, Lit-BM-17, Wang; PMID 10224125, 10922060]
6. RRAS2 (Ras-related protein R-Ras2) activates [this gene product] [HPRD, KEGG, Wang; PMID 10224125, 11788587]
7. EPHA7 (Ephrin type-A receptor 7) acts on [this gene product] [DOMINO, HPRD, PhosphoPoint, SPIKE; PMID 9707552]
8. EPHB2 (Ephrin type-B receptor 2) acts on [this gene product] [DOMINO, HPRD, PhosphoPoint, SPIKE; PMID 9707552]
9. EPHB6 (Ephrin type-B receptor 6) acts on [this gene product] [DOMINO, HPRD, PhosphoPoint, SPIKE; PMID 9707552]
10. MRAS (Ras-related protein M-Ras) activates [this gene product] [HPRD, KEGG, Lit-BM-17, SPIKE, Wang; PMID 10446149]
11. RRAS (Ras-related protein R-Ras) activates [this gene product] [HPRD, Wang; PMID 10224125]
12. Signalling regulators without a cited paper, each acts on [this gene product]: CDK2 [PhosphoSite, iPTMnet]
13. Signalling regulators without a cited paper, each activates [this gene product]: KRAS [Wang]; NRAS [KEGG, Wang]; PRKCI [PhosphoNetworks, Wang]; TERF2IP [KEGG]
14. E2F4 (Transcription factor E2F4) regulates transcription of [this gene product] [HTRIdb; PMID 17531812]
15. FOXP3 (Forkhead box protein P3) regulates transcription of [this gene product] [HTRIdb; PMID 20554955]
16. Phosphorylation at Thr893 by BCR [HPRD, KEA, PhosphoSite, phosphoELM; PMID 12808105]
17. Phosphorylation at Thr908 by BCR [KEA; PMID 12808105]
18. Phosphorylation at Thr909 by BCR [PhosphoSite]
19. Phosphorylation at Thr1335 by CDK2 [PhosphoSite]
20. Phosphorylation at Thr1352 by CDK2 [PhosphoSite]
21. Binding partners, no direction known: LMO2 [DOMINO, HPRD, SPIKE; PMID 12067721]; LMO7 [KEGG, Wang]; PFN1 [HPRD, InnateDB, Lit-BM-17; PMID 10922060]; RAP1GAP [HPRD, Lit-BM-17; PMID 12590145]; RAP2A [HINT, HPRD; PMID 10224125, 33961781]; RIT2 [HPRD, InnateDB, SPIKE; PMID 10545207, 17145710]; SMAD2 [HPRD, SPIKE; PMID 15231748]; SORBS1 [HPRD, KEGG, Wang; PMID 10085297, 10583506]; SSX2IP [HPRD, KEGG, Lit-BM-17, Wang; PMID 12446711]; TJP1 [HPRD, KEGG, Wang; PMID 10334923]; USP9X [HINT, HPRD; PMID 10620020, 9722616]; YWHAB [DOMINO, HINT, HPRD, IntAct, SPIKE; PMID 15324660, 33961781, 35271311, 36931259, 17353931]; YWHAG [HINT, HPRD, IntAct, SPIKE; PMID 15324660, 17353931, 33961781, 35271311, 36931259, 17145710]; YWHAZ [HINT, SPIKE; PMID 15161933, 35271311]

Intercellular roles and location: adherens junction, adhesion, cell adhesion, cell surface, cell surface ligand, extracellular, intracellular, ligand, plasma membrane, tight junction, transmembrane
SignaLink pathways: Receptor tyrosine kinase

Target: AFDN
Identifier: P55196
Protein name: Afadin